dimethyl lithospermate B
Mus musculus, Comparative Toxicogenomics Database, MeSH C509610

Interactions in context:
- [Xiao-Ke-An results in increased abundance of dimethyl lithospermate B] which results in decreased activity of DPP4 protein (PMID 32535096)
